Cxcl10 (MGI:MGI:1352450)
Organism: Mus musculus
Type: Gene Ontology causal activity model

Annotated activities:
- Cxcl10 acts causally upstream of or within negative regulation of myoblast differentiation [mutant phenotype: PMID 23844157]
- Cxcl10 acts causally upstream of or within defense response to virus [direct assay: PMID 17277142]
- Cxcl10 acts causally upstream of or within positive regulation of T cell migration [sequence orthology: PMID 23620790]
- Cxcl10 acts causally upstream of or within response to bacterium [expression pattern: PMID 23012479]
- Cxcl10 acts causally upstream of or within negative regulation of myoblast fusion [mutant phenotype: PMID 23844157]
- Cxcl10 acts causally upstream of or within cellular response to lipopolysaccharide [sequence orthology: PMID 23776175]
Other statements:
- Cxcl10 (located in external side of plasma membrane (part of T cell; part of spleen)) [direct assay: PMID 19008373]
- Cxcl10 (located in extracellular region) [direct assay: PMID 11894098]